C1a-C4a:*-O4a:C2y-C2y
KEGG reaction class RC02663 (atom-type changes at the reaction centre, the different atoms and the matched atoms)

Substrate-product pairs
* Pentalenene / Pentalen-13-al

Reactions
* Pentalenene + 4 Reduced ferredoxin + 4 H+ + 2 Oxygen <=> Pentalen-13-al + 4 Oxidized ferredoxin + 3 H2O (R09814)

Pathways
* Sesquiterpenoid and triterpenoid biosynthesis (rn00909)
* Biosynthesis of various antibiotics (rn00998)
* Metabolic pathways (rn01100)
* Biosynthesis of secondary metabolites (rn01110)

Orthologs
* pentalenene oxygenase [EC:1.14.15.32] (K15907)
